Estradiol 17-beta-dehydrogenase 2 (gene HSD17B2, UniProt P37059, HMDBP00447, locus 16q24.1-q24.2); also called 17-beta-HSD 2, 17-beta-hydroxysteroid dehydrogenase type 2, 20 alpha-hydroxysteroid dehydrogenase, 20-alpha-HSD, E2DH, Microsomal 17-beta-hydroxysteroid dehydrogenase, Testosterone 17-beta-dehydrogenase

Organism: Homo sapiens
EC: 1.1.1.62, 1.1.1.239
Location: Membrane; Single-pass type II membrane protein (Potential)
General function: Involved in oxidoreductase activity
Specific function: Capable of catalyzing the interconversion of testosterone and androstenedione, as well as estradiol and estrone. Also has 20-alpha-HSD activity. Uses NADH while EDH17B3 uses NADPH.
Domains: adh_short (PF00106)

Reactions:
Estradiol + NAD(P)(+) = Estrone + NAD(P)H (experimental data)
reaction R01836 (experimental data)
reaction R02352 (experimental data)
reaction R02353 (experimental data)
reaction R04681 (experimental data)
reaction R04682 (experimental data)
reaction R08945 (experimental data)
reaction R08980 (experimental data)

Associated metabolites:
NAD; NADH; NADPH; Androstenedione (PMID 17538076); Testosterone; Estradiol; Estrone; Estriol; NADP; 16a-Hydroxyestrone; Hydrogen Ion; 16b-Hydroxyestrone; 11beta,17beta-Dihydroxy-4-androsten-3-one; 11b-Hydroxyandrost-4-ene-3,17-dione

Pathways:
Steroid hormone biosynthesis (map00140)

Gene Ontology:
Biological process: androgen biosynthetic process; estrogen biosynthetic process; response to retinoic acid; bone development; cellular response to metal ion
Cellular component: integral to membrane; endoplasmic reticulum membrane
Function: binding; catalytic activity; oxidoreductase activity
Molecular function: nucleotide binding; 17-alpha,20-alpha-dihydroxypregn-4-en-3-one dehydrogenase activity; testosterone dehydrogenase (NAD+) activity; estradiol 17-beta-dehydrogenase activity; testosterone 17-beta-dehydrogenase (NAD+) activity
Process: metabolic process; oxidation reduction

References:
PMID 14702039, PMID 15489334, PMID 17081983, PMID 8099587, PMID 7546291